# (D/LHep)3 (Gal)1 (Glc)1 (GlcN)2 (Kdo)3 (P)5
KEGG glycan G11888

Properties
* Mass: 2301.6
* Composition: (D/LHep)3 (Gal)1 (Glc)1 (GlcN)2 (Kdo)3 (P)5
